slc22a7b.1 (ZFIN:ZDB-GENE-040426-1311)
GO-CAM causal activity model. Organism: Danio rerio.

Other statements:
- slc22a7b.1 (located in plasma membrane) [direct assay: PMID 29030288]